yibD
Escherichia coli K-12 MG1655, RegulonDB 14.5

Location: 3789047-3790081, reverse strand
Promoter sequences: the transcription start is the capital letter

Genes in order:
1. waaH (b3615): UDP-glucuronate:LPS(HepIII) glycosyltransferase

Transcription units:
- waaH, from promoter yibDp1 (sigma70), start -68 from waaH, sequence ctgctctcattatctctctaccctgaagtgactctctcacctgtaaaaataatatctcacAggcttaatagtttcttaata; activated by PhoB-phosphorylated; repressed by NsrR. Weak evidence.
- waaH; activated by BasR-phosphorylated. Weak evidence.
